MNXR123086: 3-oxopropanoate:NAD(P)+ oxidoreductase (decarboxylating, CoA-acetylating)

Reaction: acetyl-CoA (MNXM1104266) + CO2 (MNXM13) + NAD(P)H (MNXM162231) = 3-oxopropanoate (MNXM1368841) + NAD(P) (MNXM137) + CoA (MNXM727276)
Not balanced or not checked.
Compounds:
- acetyl-CoA (MNXM1104266; chebi:57288), C23H34N7O17P3S, charge -4, SMILES CC(=O)SCCNC(=O)CCNC(=O)[C@H](O)C(C)(C)COP(=O)([O-])OP(=O)([O-])OC[C@H]1O[C@@H](N2C=NC3=C2N=CN=C3N)[C@H](O)[C@@H]1OP(=O)([O-])[O-]
- CO2 (MNXM13; chebi:16526), CO2, charge 0, SMILES O=C=O
- NAD(P)H (MNXM162231; metacycM:NADH-P-OR-NOP), C21H26N7O14P2*, charge -2, SMILES [*]O[C@@H]1[C@H](O)[C@@H](COP(=O)([O-])OP(=O)([O-])OC[C@H]2O[C@@H](N3C=CCC(C(N)=O)=C3)[C@H](O)[C@@H]2O)O[C@H]1N1C=NC2=C1N=CN=C2N
- 3-oxopropanoate (MNXM1368841; chebi:33190), C3H3O3, charge -1, SMILES O=CCC(=O)[O-]
- NAD(P) (MNXM137; metacycM:NAD-P-OR-NOP), C21H25N7O14P2*, charge -1, SMILES [*]O[C@@H]1[C@H](O)[C@@H](COP(=O)([O-])OP(=O)([O-])OC[C@H]2O[C@@H]([N+]3=CC=CC(C(N)=O)=C3)[C@H](O)[C@@H]2O)O[C@H]1N1C=NC2=C(N)N=CN=C21
- CoA (MNXM727276; chebi:57287), C21H32N7O16P3S, charge -4, SMILES CC(C)(COP(=O)([O-])OP(=O)([O-])OC[C@H]1O[C@@H](N2C=NC3=C2N=CN=C3N)[C@H](O)[C@@H]1OP(=O)([O-])[O-])[C@@H](O)C(=O)NCCC(=O)NCCS
EC numbers: 1.2.1.18 (malonate-semialdehyde dehydrogenase (acetylating))

The same reaction in each source database:
- MetaCyc RXN-9958: 3-oxopropanoate + coenzyme A + NAD(P)+ => acetyl-CoA + CO2 + NAD(P)H
- ModelSEED rxn25951 (3-oxopropanoate:NAD(P)+ oxidoreductase (decarboxylating, CoA-acetylating); RXN-9958.c; malonate-semialdehyde dehydrogenase (acetylating); malonic semialdehyde oxidative decarboxylase): CoA + 3-Oxopropanoate + NAD-P-OR-NOP = CO2 + Acetyl-CoA + NADH-P-OR-NOP
- ModelSEED rxn37806 (RXN-9958.m; 3-oxopropanoate:NAD(P)+ oxidoreductase (decarboxylating, CoA-acetylating); malonate-semialdehyde dehydrogenase (acetylating); malonic semialdehyde oxidative decarboxylase): CoA + 3-Oxopropanoate + NAD-P-OR-NOP = CO2 + Acetyl-CoA + NADH-P-OR-NOP
